Curated chemical-gene interactions, Comparative Toxicogenomics Database
Organism: Rattus norvegicus

The compound results in increased expression of protein:
- Ccl2, Ccl4, Ccl7, Cxcl10, Il1a, Kitlg, Spp1, Timp1, Vegfa (PMID 20938346)

The compound results in increased expression of mRNA:
- Ccl2, Tgfb1 (PMID 20938346)

Compound: gadodiamide (MeSH C064925)
